MNXR108405: 23,24-dihydrocucurbitacin:NAD+ delta23-oxidoreductase

Reaction: NADH + H(+) + cucurbitacin B = 23,24-dihydrocucurbitacin B + NAD(+)
Mass and charge balanced.
Compounds:
- NADH (MNXM10; chebi:57945), C21H27N7O14P2, charge -2, SMILES NC(=O)C1=CN([C@@H]2O[C@H](COP(=O)([O-])OP(=O)([O-])OC[C@H]3O[C@@H](N4C=NC5=C4N=CN=C5N)[C@H](O)[C@@H]3O)[C@@H](O)[C@H]2O)C=CC1
- H(+) (MNXM1; mnx:PROTON), H, charge 1, SMILES [H+]
- cucurbitacin B (MNXM735349; chebi:3941), C32H46O8, charge 0, SMILES CC(=O)OC(C)(C)/C=C/C(=O)[C@](C)(O)[C@H]1[C@H](O)C[C@@]2(C)[C@@H]3CC=C4[C@@H](C[C@H](O)C(=O)C4(C)C)[C@]3(C)C(=O)C[C@]12C
- 23,24-dihydrocucurbitacin B (MNXM3826; chebi:62217), C32H48O8, charge 0, SMILES CC(=O)OC(C)(C)CCC(=O)[C@](C)(O)[C@H]1[C@H](O)C[C@@]2(C)[C@@H]3CC=C4[C@@H](C[C@H](O)C(=O)C4(C)C)[C@]3(C)C(=O)C[C@]12C
- NAD(+) (MNXM8; chebi:57540), C21H26N7O14P2, charge -1, SMILES NC(=O)C1=CC=C[N+]([C@@H]2O[C@H](COP(=O)([O-])OP(=O)([O-])OC[C@H]3O[C@@H](N4C=NC5=C4N=CN=C5N)[C@H](O)[C@@H]3O)[C@@H](O)[C@H]2O)=C1
EC numbers: 1.3.1.5 (cucurbitacin Delta(23)-reductase)

The same reaction in each source database:
- KEGG R03763 (23,24-dihydrocucurbitacin:NAD+ delta23-oxidoreductase): 23,24-Dihydrocucurbitacin B + NAD+ <=> Cucurbitacin B + NADH + H+
- Rhea 20653: 23,24-dihydrocucurbitacin B + NAD(+) = cucurbitacin B + NADH + H(+)
- ModelSEED rxn36670 (NAD(P)H: cucurbitacin B delta23-oxidoreductase; 23,24-dihydrocucurbitacin:NAD(P)+ delta23-oxidoreductase; CUCURBITACIN-DELTA-23-REDUCTASE-RXN.c.metaexp.NAD_NADH; cucurbitacin delta23-reductase): NAD + 23,24-dihydrocucurbitacin B = NADH + H+ + Cucurbitacin B
- ModelSEED rxn39420 (23,24-dihydrocucurbitacin:NAD+ delta23-oxidoreductase): NAD + 23,24-Dihydrocucurbitacin B = NADH + H+ + Cucurbitacin B
